sodium bichromate
Homo sapiens, Comparative Toxicogenomics Database, MeSH C016104

Sodium bichromate results in decreased expression of mRNA:
- ABCC3, ADK, ADORA3, AIF1, AKR1A1, ALDH3B1, ALOX5, ANO10, ANXA2, ARHGAP22, ARHGAP26, ARL3, BCKDK, BEST1, BLVRA, CAMK1, CAPG, CARD9, CCR1, CD14, CD163, CD36, CD93, CHCHD3, CORO1C, CRELD2, CRYL1, CSF1R, CTSB, CTSH, CTSL, CTSZ, CYFIP1, DAB2, DIAPH2, DOCK2, DOCK4, DPYD, EAF2, EIF4G3, ENG, EPHB2, ERCC1, ETV5, FCN1, FLVCR2, FN1, GAS7, GLUL, GRB10, HK3, HLA-DMA, HS3ST1, IFI30, ITGAX, ITGB5, ITPR2, KCNMB1, KCTD12, LAIR1, LAT2, LGALS1, LGMN, LILRB1, LILRB2, LIMS1, LMNA, LPP, LST1, LTBR, LY96, MAPK13, MERTK, MFSD1, MMP9, MSRA, MYO5A, NAGA, NCF4, NDUFAF3, NPC2, NPL, NRP1, NT5DC2, OLFML2B, ORMDL2, P2RY6, PDIA6, PDXK, PIGP, PLA2G7, PLAU, PLOD1, PTGS1, PYCARD, RAB31, RCBTB2, RGS19, RIN2, RNASE1, RNASE6, S100A9, SDF2L1, SGPL1, SHTN1, SIGLEC9, SIL1, SLAMF8, SLC36A1, SLC38A6, SLC7A7, SLCO2B1, SND1, SPATS2L, STAB1, TBC1D5, TBXAS1, TGFBI, TMEM51, TNS1, TNS3, TRPV2, VAV3, VPS13B, VSIG4 (PMID 17685462)
- AKT1, ATP1A1, BMP4, CCL2, CCNK, COL4A2, CTNNA1, CYP1B1, DNAJB1, EGR1, EPHA2, FGFR1, FOSL1, GPX1, HDGF, HSP90AA1, HSPD1, HYAL2, ID1, IER2, IER3, IL10, IL6, ITGB4, MAPKAPK2, MARCKSL1, MYC, NOP2, PLAUR, PPP1CA, RFC4, RPS6KA1, SERPINA1, SLC2A1, TNK1, TRRAP, VEZF1, YWHAH, ZFP36L1, ZYX (PMID 12760830)
- FBP1 (PMID 28624442)
- OGG1 (PMID 11756223)
- PDK4 (PMID 32870474)
- TP53 (PMID 27825931)

Sodium bichromate results in increased expression of mRNA:
- ALDH8A1, AVIL, COX4I1, CYLD, H2AC6, H2AJ, KDM3A, KLHL21, MBP, MYLIP, OMG, PER1, PYGM, RBM3, RPL31, TAF1D, TMF1, ZBTB1 (PMID 17685462)
- ATF4, RBBP7, RPS3A, UBC (PMID 12760830)
- CDKN1A, TP53 (PMID 26091798)
- HMOX1 (PMID 9744536)

Sodium bichromate results in increased expression of protein:
- BCL2, BCL2L1, CDKN1A, NOTCH1, NQO1, SOD2 (PMID 28624442)
- PLAUR (PMID 10438662)
- TP53 (PMID 10942736)

Sodium bichromate results in decreased expression of protein:
- BCL2 (PMID 18544562)
- FBP1 (PMID 28624442)
- OGG1 (PMID 11756223)
- PLAU (PMID 10438662)

Sodium bichromate results in increased activity of protein:
- CASP8, CASP9 (PMID 18544562)
- SP1, YBX1 (PMID 10411148)

Sodium bichromate results in increased secretion of protein:
- CCL11, CCL3, CCL5 (PMID 17685462)

Sodium bichromate results in increased expression of protein modified form:
- CASP3, CASP9 (PMID 28624442)

Sodium bichromate affects the secretion of protein:
- CCL2, CXCL8 (PMID 17685462)

Sodium bichromate affects the expression of protein:
- CDKN1A (PMID 26091798)
- JUN (PMID 28624442)

Sodium bichromate affects the expression of mRNA:
- CSTA, RAD51C (PMID 27825931)

Sodium bichromate results in increased ubiquitination of protein:
- BCL2 (PMID 18544562)

Sodium bichromate results in decreased secretion of protein:
- CCL4 (PMID 17685462)

Sodium bichromate results in decreased expression of:
- MEG3 (PMID 37619952)

Sodium bichromate results in increased cleavage of protein:
- PARP1 (PMID 28624442)

Sodium bichromate results in increased phosphorylation of protein:
- TP53 (PMID 26091798)

Interactions in context:
- 6-anilino-5,8-quinolinedione inhibits the reaction [sodium bichromate results in increased ubiquitination of BCL2 protein] (PMID 18544562)
- BCL2 protein affects the susceptibility to sodium bichromate (PMID 19556603)
- FBP1 protein inhibits the reaction [sodium bichromate results in increased expression of BCL2 protein] (PMID 28624442)
- lactacystin inhibits the reaction [sodium bichromate results in decreased expression of BCL2 protein] (PMID 18544562)
- manganese(III)-tetrakis(4-benzoic acid)porphyrin inhibits the reaction [sodium bichromate results in decreased expression of BCL2 protein] (PMID 18544562)
- manganese(III)-tetrakis(4-benzoic acid)porphyrin inhibits the reaction [sodium bichromate results in increased ubiquitination of BCL2 protein] (PMID 18544562)
- FBP1 protein inhibits the reaction [sodium bichromate results in increased expression of BCL2L1 protein] (PMID 28624442)
- FBP1 protein promotes the reaction [sodium bichromate results in increased expression of CASP3 protein modified form] (PMID 28624442)
- CAT protein inhibits the reaction [sodium bichromate results in increased activity of CASP9 protein] (PMID 18544562)
- dipropylenetriamine-NONOate inhibits the reaction [sodium bichromate results in increased activity of CASP9 protein] (PMID 19556603)
- FBP1 protein promotes the reaction [sodium bichromate results in increased expression of CASP9 protein modified form] (PMID 28624442)
- manganese(III)-tetrakis(4-benzoic acid)porphyrin inhibits the reaction [sodium bichromate results in increased activity of CASP9 protein] (PMID 18544562)
- pimagedine promotes the reaction [sodium bichromate results in increased activity of CASP9 protein] (PMID 19556603)
- CAT protein inhibits the reaction [sodium bichromate results in increased expression of TP53 protein] (PMID 10942736)
- sodium bichromate inhibits the reaction [[Ionomycin co-treated with Tetradecanoylphorbol Acetate] results in increased secretion of CCL11 protein] (PMID 17685462)
- sodium bichromate inhibits the reaction [[Ionomycin co-treated with Tetradecanoylphorbol Acetate] results in increased secretion of CCL2 protein] (PMID 17685462)
- sodium bichromate inhibits the reaction [[Ionomycin co-treated with Tetradecanoylphorbol Acetate] results in increased secretion of CCL4 protein] (PMID 17685462)
- sodium bichromate inhibits the reaction [[Ionomycin co-treated with Tetradecanoylphorbol Acetate] results in increased secretion of CCL5 protein] (PMID 17685462)
- [sodium bichromate co-treated with isorhapontigenin] results in increased expression of CDH1 protein (PMID 37619952)
- FBP1 protein inhibits the reaction [sodium bichromate results in increased expression of CDKN1A protein] (PMID 28624442)
- sodium bichromate inhibits the reaction [[Ionomycin co-treated with Tetradecanoylphorbol Acetate] results in increased secretion of CSF2 protein] (PMID 17685462)
- [sodium bichromate co-treated with isorhapontigenin] inhibits the reaction [CTNNB1 protein modified form binds to NEDD9 protein] (PMID 37619952)
- [sodium bichromate co-treated with isorhapontigenin] results in decreased localization of CTNNB1 protein (PMID 37619952)
- [sodium bichromate co-treated with isorhapontigenin] results in decreased phosphorylation of CTNNB1 protein (PMID 37619952)
- sodium bichromate inhibits the reaction [[Ionomycin co-treated with Tetradecanoylphorbol Acetate] results in increased secretion of CXCL8 protein] (PMID 17685462)
- [sodium bichromate co-treated with isorhapontigenin] results in decreased expression of DNMT1 protein (PMID 37619952)
- [sodium bichromate co-treated with isorhapontigenin] results in decreased expression of DNMT3A protein (PMID 37619952)
- [sodium bichromate co-treated with isorhapontigenin] results in decreased expression of DNMT3B protein (PMID 37619952)
- FBP1 protein affects the susceptibility to sodium bichromate (PMID 28624442)
- FBP1 protein inhibits the reaction [sodium bichromate results in decreased expression of JUN protein] (PMID 28624442)
- FBP1 protein inhibits the reaction [sodium bichromate results in increased expression of NOTCH1 protein] (PMID 28624442)
- FBP1 protein inhibits the reaction [sodium bichromate results in increased expression of SOD2 protein] (PMID 28624442)
- FBP1 protein promotes the reaction [sodium bichromate results in increased cleavage of PARP1 protein] (PMID 28624442)
- [sodium bichromate co-treated with isorhapontigenin] results in increased phosphorylation of GSK3B protein (PMID 37619952)
- [sodium bichromate results in decreased susceptibility to chromium hexavalent ion] which results in increased expression of HIF1A mRNA (PMID 31152816)
- [sodium bichromate results in decreased susceptibility to chromium hexavalent ion] which results in increased expression of HIF1A protein (PMID 31152816)
- HRAS protein promotes the reaction [[sodium bichromate results in increased abundance of chromium hexavalent ion] which results in increased abundance of Hydroxyl Radical] (PMID 14971653)
- HRAS protein promotes the reaction [[sodium bichromate results in increased abundance of chromium hexavalent ion] which results in increased activity of TP53 protein] (PMID 14971653)
- HRAS protein results in increased susceptibility to [sodium bichromate results in increased abundance of chromium hexavalent ion] (PMID 14971653)
- Oxygen deficiency inhibits the reaction [HRAS protein promotes the reaction [[sodium bichromate results in increased abundance of chromium hexavalent ion] which results in increased abundance of Hydroxyl Radical]] (PMID 14971653)
- sodium bichromate inhibits the reaction [[Ionomycin co-treated with Tetradecanoylphorbol Acetate] results in increased secretion of IFNG protein] (PMID 17685462)
- sodium bichromate inhibits the reaction [[Ionomycin co-treated with Tetradecanoylphorbol Acetate] results in increased secretion of IL10 protein] (PMID 17685462)
- sodium bichromate inhibits the reaction [[Ionomycin co-treated with Tetradecanoylphorbol Acetate] results in increased secretion of IL1B protein] (PMID 17685462)
- sodium bichromate inhibits the reaction [[Ionomycin co-treated with Tetradecanoylphorbol Acetate] results in increased secretion of IL2 protein] (PMID 17685462)
- sodium bichromate inhibits the reaction [[Ionomycin co-treated with Tetradecanoylphorbol Acetate] results in increased secretion of IL4 protein] (PMID 17685462)
- sodium bichromate inhibits the reaction [[Ionomycin co-treated with Tetradecanoylphorbol Acetate] results in increased secretion of IL5 protein] (PMID 17685462)
- sodium bichromate inhibits the reaction [[Ionomycin co-treated with Tetradecanoylphorbol Acetate] results in increased secretion of IL6 protein] (PMID 17685462)
- [sodium bichromate results in decreased susceptibility to chromium hexavalent ion] which results in increased expression of IL6 mRNA (PMID 31152816)
- [sodium bichromate results in decreased susceptibility to chromium hexavalent ion] which results in increased expression of IL6 protein (PMID 31152816)
- isorhapontigenin inhibits the reaction [sodium bichromate results in decreased expression of MEG3] (PMID 37619952)
- [sodium bichromate co-treated with isorhapontigenin] results in decreased expression of and results in decreased localization of NEDD9 protein (PMID 37619952)
- [sodium bichromate co-treated with isorhapontigenin] results in decreased expression of NEDD9 mRNA (PMID 37619952)
- OGG1 protein polymorphism results in increased susceptibility to sodium bichromate (PMID 15734978)
- sodium bichromate results in increased expression of and results in increased stability of PLAUR mRNA (PMID 10438662)
- [sodium bichromate co-treated with isorhapontigenin] results in decreased expression of SNAI2 protein (PMID 37619952)
- sodium bichromate inhibits the reaction [[Ionomycin co-treated with Tetradecanoylphorbol Acetate] results in increased secretion of TNF protein] (PMID 17685462)
- Aspirin inhibits the reaction [sodium bichromate results in increased expression of TP53 protein] (PMID 10942736)
- Deferoxamine inhibits the reaction [sodium bichromate results in increased expression of TP53 protein] (PMID 10942736)
- formic acid inhibits the reaction [sodium bichromate results in increased expression of TP53 protein] (PMID 10942736)
- NADP promotes the reaction [sodium bichromate results in increased expression of TP53 protein] (PMID 10942736)
- [sodium bichromate results in increased abundance of chromium hexavalent ion] which results in increased activity of TP53 protein (PMID 14971653)

Effects on cell and tissue processes:
- FBP1 protein inhibits the reaction [sodium bichromate results in decreased aerobic respiration], in Bronchi, Epithelial Cells, Neoplastic Stem Cells (PMID 28624442)
- sodium bichromate results in decreased aerobic respiration, in Bronchi, Epithelial Cells, Cell Line, Transformed (PMID 28624442)
- CAT protein inhibits the reaction [[sodium bichromate results in increased abundance of chromium hexavalent ion] which results in increased apoptotic process], in Prostate, Cell Line, Tumor (PMID 14971653)
- Deferoxamine inhibits the reaction [[sodium bichromate results in increased abundance of chromium hexavalent ion] which results in increased apoptotic process], in Prostate, Cell Line, Tumor (PMID 14971653)
- formic acid inhibits the reaction [[sodium bichromate results in increased abundance of chromium hexavalent ion] which results in increased apoptotic process], in Prostate, Cell Line, Tumor (PMID 14971653)
- HRAS protein promotes the reaction [[sodium bichromate results in increased abundance of chromium hexavalent ion] which affects apoptotic process], in Prostate, Cell Line, Tumor (PMID 14971653)
- sodium bichromate results in decreased cellular metabolic process, in Dopaminergic Neurons, Cell Line, Transformed (PMID 32870474)
- sodium bichromate results in decreased cellular metabolic process, in Neurons, Cell Line, Tumor (PMID 32870474)
- FBP1 protein inhibits the reaction [[sodium bichromate results in decreased cellular response to chromate] inhibits the reaction [sodium bichromate results in increased positive regulation of apoptotic process]], in Bronchi, Epithelial Cells, Neoplastic Stem Cells (PMID 28624442)
- FBP1 protein inhibits the reaction [[sodium bichromate results in decreased cellular response to chromate] inhibits the reaction [sodium bichromate results in increased positive regulation of reactive oxygen species biosynthetic process]], in Bronchi, Epithelial Cells, Neoplastic Stem Cells (PMID 28624442)
- sodium bichromate results in decreased cellular response to chromate, in Bronchi, Epithelial Cells, Cell Line (PMID 28624442, 31152816)
- [sodium bichromate results in decreased cellular response to chromate] inhibits the reaction [sodium bichromate results in increased positive regulation of apoptotic process], in Bronchi, Epithelial Cells, Cell Line, Transformed (PMID 28624442)
- [sodium bichromate results in decreased cellular response to chromate] inhibits the reaction [sodium bichromate results in increased positive regulation of apoptotic process], in Bronchi, Epithelial Cells, Neoplastic Stem Cells (PMID 28624442)
- [sodium bichromate results in decreased cellular response to chromate] inhibits the reaction [sodium bichromate results in increased positive regulation of reactive oxygen species biosynthetic process], in Bronchi, Epithelial Cells, Cell Line, Transformed (PMID 28624442)
- [sodium bichromate results in decreased cellular response to chromate] inhibits the reaction [sodium bichromate results in increased positive regulation of reactive oxygen species biosynthetic process], in Bronchi, Epithelial Cells, Neoplastic Stem Cells (PMID 28624442)
- [sodium bichromate results in decreased cellular response to chromate] which results in decreased susceptibility to chromium hexavalent ion, in Bronchi, Epithelial Cells, Cell Line (PMID 31152816)
- FBP1 protein inhibits the reaction [sodium bichromate results in decreased lactate biosynthetic process], in Bronchi, Epithelial Cells, Neoplastic Stem Cells (PMID 28624442)
- sodium bichromate results in decreased lactate biosynthetic process, in Bronchi, Epithelial Cells, Cell Line, Transformed (PMID 28624442)
- sodium bichromate results in increased lactate biosynthetic process, in Bronchi, Epithelial Cells, Neoplastic Stem Cells (PMID 28624442)
- NEDD9 protein promotes the reaction [[sodium bichromate co-treated with isorhapontigenin] results in increased negative regulation of cell migration], in Bronchi, Epithelial Cells, Cell Line (PMID 37619952)
- [sodium bichromate co-treated with isorhapontigenin] results in increased negative regulation of cell migration, in Bronchi, Epithelial Cells, Cell Line (PMID 37619952)
- FBP1 protein inhibits the reaction [[sodium bichromate results in decreased response to antineoplastic agent] inhibits the reaction [Cisplatin results in increased positive regulation of apoptotic process]], in Bronchi, Epithelial Cells, Neoplastic Stem Cells (PMID 28624442)
- [sodium bichromate results in decreased response to antineoplastic agent] inhibits the reaction [Cisplatin results in increased positive regulation of apoptotic process], in Bronchi, Epithelial Cells, Cell Line, Transformed (PMID 28624442)
- [sodium bichromate results in decreased response to antineoplastic agent] inhibits the reaction [Cisplatin results in increased positive regulation of apoptotic process], in Bronchi, Epithelial Cells, Neoplastic Stem Cells (PMID 28624442)
- sodium bichromate results in increased positive regulation of apoptotic process, in Bronchi, Epithelial Cells, Cell Line (PMID 28624442)
- sodium bichromate results in increased positive regulation of apoptotic process, in Bronchi, Epithelial Cells, Cell Line, Transformed (PMID 28624442)
- sodium bichromate results in increased positive regulation of apoptotic process, in Bronchi, Epithelial Cells, Neoplastic Stem Cells (PMID 28624442)
- sodium bichromate results in decreased positive regulation of ATP biosynthetic process, in Bronchi, Epithelial Cells, Cell Line, Transformed (PMID 28624442)
- FBP1 protein inhibits the reaction [sodium bichromate results in decreased positive regulation of glucose import], in Bronchi, Epithelial Cells, Neoplastic Stem Cells (PMID 28624442)
- sodium bichromate results in decreased positive regulation of glucose import, in Bronchi, Epithelial Cells, Neoplastic Stem Cells (PMID 28624442)
- sodium bichromate results in increased positive regulation of mitochondrial membrane potential, in Bronchi, Epithelial Cells, Neoplastic Stem Cells (PMID 28624442)
- FBP1 protein inhibits the reaction [[sodium bichromate results in decreased response to antineoplastic agent] inhibits the reaction [Cisplatin results in increased positive regulation of reactive oxygen species biosynthetic process]], in Bronchi, Epithelial Cells, Neoplastic Stem Cells (PMID 28624442)
- [sodium bichromate results in decreased response to antineoplastic agent] inhibits the reaction [Cisplatin results in increased positive regulation of reactive oxygen species biosynthetic process], in Bronchi, Epithelial Cells, Cell Line, Transformed (PMID 28624442)
- [sodium bichromate results in decreased response to antineoplastic agent] inhibits the reaction [Cisplatin results in increased positive regulation of reactive oxygen species biosynthetic process], in Bronchi, Epithelial Cells, Neoplastic Stem Cells (PMID 28624442)
- sodium bichromate results in increased positive regulation of reactive oxygen species biosynthetic process, in Bronchi, Epithelial Cells, Cell Line (PMID 28624442)
- sodium bichromate results in increased positive regulation of reactive oxygen species biosynthetic process, in Bronchi, Epithelial Cells, Neoplastic Stem Cells (PMID 28624442)
- sodium bichromate results in increased positive regulation of reactive oxygen species biosynthetic process, in Bronchi, Epithelial Cells, Cell Line, Transformed (PMID 28624442)
- sodium bichromate results in decreased response to antineoplastic agent, in Bronchi, Epithelial Cells, Cell Line (PMID 28624442)
